Reaction: (S)-6-hydroxynicotine + a reduced pseudoazurin = an oxidized pseudoazurin + (S)-nicotine + H2O
Not balanced or not checked.
Compounds:
- (S)-6-hydroxynicotine (MNXM1791; chebi:58182), C10H15N2O, charge 1, SMILES C[NH+]1CCC[C@H]1C1=CN=C(O)C=C1
- a reduced pseudoazurin (MNXM21530; metacycM:Reduced-Pseudoazurins)
- an oxidized pseudoazurin (MNXM20150; metacycM:Oxidized-Pseudoazurins)
- (S)-nicotine (MNXM727560; chebi:59806), C10H15N2, charge 1, SMILES C[NH+]1CCC[C@H]1C1=CN=CC=C1
- H2O (WATER; mnx:WATER), H2O, charge 0, SMILES [H]O[H]

The same reaction in each source database:
- MetaCyc: (S)-nicotine + H2O + an oxidized pseudoazurin => (S)-6-hydroxynicotine + a reduced pseudoazurin + 2 H+

Names: nicotine 6-hydroxylase
EC numbers: 1.5.99.4 (nicotine 6-hydroxylase)
Source identifiers: MetaCyc NICOTINE-DEHYDROGENASE-RXN
MetaNetX MNXR191437
